Recent Advances in the Nutritional Value, Chemical Compositions, Pharmacological Activity, and Application Value of Orychophragmus violaceus: A Comprehensive Review
Recent Advances in the Nutritional Value, Chemical Compositions, Pharmacological Activity, and Application Value of Orychophragmus violaceus: A Comprehensive Review. Xiaolan Chen, et al. Molecules. 2024 Mar;29(6). PMC10974036, F12

Nrf2 signaling pathway diagram

Possible Homo sapiens genes, matched automatically to the figure's text: KEAP1, MAF, JUND, ATF4
